MNXR176169: poly[(R)-3-hydroxydecanoate] polymerase

Reaction: CoA (MNXM727276) = (3R)-3-hydroxydecanoyl-CoA (MNXM9497)
Not balanced or not checked.
Compounds:
- CoA (MNXM727276; chebi:57287), C21H32N7O16P3S, charge -4, SMILES CC(C)(COP(=O)([O-])OP(=O)([O-])OC[C@H]1O[C@@H](N2C=NC3=C2N=CN=C3N)[C@H](O)[C@@H]1OP(=O)([O-])[O-])[C@@H](O)C(=O)NCCC(=O)NCCS
- (3R)-3-hydroxydecanoyl-CoA (MNXM9497; chebi:74272), C31H50N7O18P3S, charge -4, SMILES CCCCCCC[C@@H](O)CC(=O)SCCNC(=O)CCNC(=O)[C@H](O)C(C)(C)COP(=O)([O-])OP(=O)([O-])OC[C@H]1O[C@@H](N2C=NC3=C2N=CN=C3N)[C@H](O)[C@@H]1OP(=O)([O-])[O-]

The same reaction in each source database:
- ModelSEED rxn22145 (poly[(R)-3-hydroxydecanoate] polymerase; RXN-11796.c): (R)-3-hydroxydecanoyl-CoA = CoA
